Reaction: 15-oxo-(5Z,8Z,11Z,13E)-eicosatetraenoate (MNXM2458) + H2O (WATER) = (15S)-hydroperoxy-(5Z,8Z,11Z,13E)-eicosatetraenoate (MNXM730447)
Mass and charge balanced.
Compounds:
- 15-oxo-(5Z,8Z,11Z,13E)-eicosatetraenoate (MNXM2458; chebi:57410), C20H29O3, charge -1, SMILES CCCCCC(=O)/C=C/C=C\C/C=C\C/C=C\CCCC(=O)[O-]
- H2O (WATER; mnx:WATER), H2O, charge 0, SMILES [H]O[H]
- (15S)-hydroperoxy-(5Z,8Z,11Z,13E)-eicosatetraenoate (MNXM730447; chebi:57446), C20H31O4, charge -1, SMILES CCCCC[C@@H](/C=C/C=C\C/C=C\C/C=C\CCCC(=O)[O-])OO

The same reaction in each source database:
- Rhea: (15S)-hydroperoxy-(5Z,8Z,11Z,13E)-eicosatetraenoate = 15-oxo-(5Z,8Z,11Z,13E)-eicosatetraenoate + H2O

Names: hydroperoxy icosatetraenoate dehydratase
EC numbers: 4.2.1.152 (hydroperoxy icosatetraenoate dehydratase)
Source identifiers: Rhea 48636
MetaNetX MNXR169254
